TRNA modification in Chelativorans sp. (strain BNC1)

Class: tRNA modification

Member: tRNA-cytidine(32) 2-sulfurtransferase, gene ttcA (Meso_1271), UniProt Q11IV8, EC 2.8.1.-
  cytidine(32) in tRNA + S-sulfanyl-L-cysteinyl-[cysteine desulfurase] + AH2 + ATP => 2-thiocytidine(32) in tRNA + L-cysteinyl-[cysteine desulfurase] + A + AMP + diphosphate + H(+) [RHEA:57048]
  Cofactors: Mg(2+), [4Fe-4S] cluster
  Location: Cytoplasm
  Function: Catalyzes the ATP-dependent 2-thiolation of cytidine in position 32 of tRNA, to form 2-thiocytidine (s(2)C32). The sulfur atoms are provided by the cysteine/cysteine desulfurase (IscS) system.
  Evidence for the pathway: by sequence model
